EC 2.1.1.10, homocysteine S-methyltransferase (SABIO-RK enzyme)
Other names: S-methyl-L-methionine:L-homocysteine S-methyltransferase; S-adenosylmethionine homocysteine transmethylase; S-methylmethionine homocysteine transmethylase; adenosylmethionine transmethylase; methylmethionine:homocysteine methyltransferase; adenosylmethionine:homocysteine methyltransferase; homocysteine methylase; homocysteine methyltransferase; homocysteine transmethylase; L-homocysteine S-methyltransferase; S-adenosyl-L-methionine:L-homocysteine methyltransferase; S-adenosylmethionine-homocysteine transmethylase; S-adenosylmethionine:homocysteine methyltransferase
Class: Transferases > Transferring one-carbon groups > Methyltransferases

Reactions measured:
- S-Adenosyl-L-methionine + L-Homocysteine <-> L-Methionine + S-Adenosyl-L-homocysteine
- L-Homocysteine + S-Methyl-L-methionine <-> 2 L-Methionine